thiosulfate disproportionation I (thiol-dependent)

Organisms with evidence: Saccharomyces cerevisiae
Source: MetaCyc

Reactions in order:
1. thiosulfate + 2 thiol => sulfite + hydrogen sulfide + a disulfide + H+ (EC 2.8.1.3; RXN-8202)
   enzyme: thiosulfate—thiol sulfurtransferase [Saccharomyces cerevisiae], encoded by RDL2 (YOR286W); located in mitochondrial lumen

Genes (1): RDL2

Identifier: PWY-5277
Pathway class: Generation of Precursor Metabolites and Energy; Thiosulfate Disproportionation
Expected taxonomic range: Fungi; Bacillota; Pseudomonadota
